# Grm5
Organism: Mus musculus
Protein name: Metabotropic glutamate receptor 5

Ligands in cell-cell communication lists:
Efnb2 (Ephrin-B2): listed by Baccin 2020, Cain 2020, ConnectomeDB2025, LIANA mouse consensus, OmniPath ligrecextra, Skelly 2018; inferred from the human pair; membrane ligand; curators' verdict: not expressed; PMID 15745950
Calm1 (Calmodulin-1): listed by Cain 2020, OmniPath ligrecextra; PMID 21508217, 9242710, 18715999, 11953448
Agt (Angiotensinogen): listed by NicheNet v1; predicted
Avp (Vasopressin-neurophysin 2-copeptin): listed by NicheNet v1; predicted
Calm2 (Calmodulin-2): listed by Cain 2020
Calm3 (Calmodulin-3): listed by Cain 2020
Cck (Cholecystokinin): listed by NicheNet v1; predicted
Edn1 (Endothelin-1): listed by NicheNet v1; predicted
Edn2 (Endothelin-2): listed by NicheNet v1; predicted
Edn3 (Endothelin-3): listed by NicheNet v1; predicted
F2 (Prothrombin): listed by NicheNet v1; predicted
Gast (Gastrin): listed by NicheNet v1; predicted
Gcg (Pro-glucagon): listed by NicheNet v1; predicted
Ghrl (Appetite-regulating hormone): listed by NicheNet v1; predicted
Glu (made or released through Gls+Slc17a6+Slc17a7+Slc17a8): listed by NeuronChatDB; Neurotransmitter
Gnrh1 (Progonadoliberin-1): listed by NicheNet v1; predicted
Grp (Gastrin-releasing peptide): listed by NicheNet v1; predicted
Hcrt (Hypocretin neuropeptide precursor): listed by NicheNet v1; predicted
L-Glutamic acid: listed by MEBOCOST; metabolite receptor; PMID 33053940, 30695556
Nmb (Neuromedin-B): listed by NicheNet v1; predicted
Npff (Pro-FMRFamide-related neuropeptide FF): listed by NicheNet v1; predicted
Nts (Neurotensin/neuromedin N): listed by NicheNet v1; predicted
Oxt (Oxytocin-neurophysin 1): listed by NicheNet v1; predicted
Pmch (Pro-MCH): listed by NicheNet v1; predicted
Prok1 (Prokineticin-1): listed by NicheNet v1; predicted
Qrfp (Orexigenic neuropeptide QRFP): listed by NicheNet v1; predicted
Saa1 (Serum amyloid A-1 protein): listed by NicheNet v1; predicted
Slc17a6+Gls: listed by CellChatDB v2; Glutamate signalling; non-protein signaling; PMID 24155668, 14612154
Slc17a6+Gls2: listed by CellChatDB v2; Glutamate signalling; non-protein signaling; PMID 24155668, 14612154
Slc17a7+Gls: listed by CellChatDB v2; Glutamate signalling; non-protein signaling; PMID 24155668, 14612154
Slc17a7+Gls2: listed by CellChatDB v2; Glutamate signalling; non-protein signaling; PMID 24155668, 14612154
Slc17a8+Gls: listed by CellChatDB v2; Glutamate signalling; non-protein signaling; PMID 24155668, 14612154
Slc17a8+Gls2: listed by CellChatDB v2; Glutamate signalling; non-protein signaling; PMID 24155668, 14612154
Slc1a1+Gls: listed by CellChatDB v2; Glutamate signalling; non-protein signaling; PMID 24155668, 14612154
Slc1a1+Gls2: listed by CellChatDB v2; Glutamate signalling; non-protein signaling; PMID 24155668, 14612154
Slc1a2+Gls: listed by CellChatDB v2; Glutamate signalling; non-protein signaling; PMID 24155668, 14612154
Slc1a2+Gls2: listed by CellChatDB v2; Glutamate signalling; non-protein signaling; PMID 24155668, 14612154
Slc1a3+Gls: listed by CellChatDB v2; Glutamate signalling; non-protein signaling; PMID 24155668, 14612154
Slc1a3+Gls2: listed by CellChatDB v2; Glutamate signalling; non-protein signaling; PMID 24155668, 14612154
Slc1a6+Gls: listed by CellChatDB v2; Glutamate signalling; non-protein signaling; PMID 24155668, 14612154
Slc1a6+Gls2: listed by CellChatDB v2; Glutamate signalling; non-protein signaling; PMID 24155668, 14612154
Slc1a7+Gls: listed by CellChatDB v2; Glutamate signalling; non-protein signaling; PMID 24155668, 14612154
Slc1a7+Gls2: listed by CellChatDB v2; Glutamate signalling; non-protein signaling; PMID 24155668, 14612154
Trh (Pro-thyrotropin-releasing hormone): listed by NicheNet v1; predicted
Uts2 (Urotensin-2): listed by NicheNet v1; predicted
Uts2b (Urotensin-2B): listed by NicheNet v1; predicted
Xcl1 (Lymphotactin): listed by NicheNet v1; predicted